# 4-Hydroxybenzoate + Acetate + NADH + H+ <=> 4-Coumarate + 2 H2O + NAD+
KEGG reaction R01308

[Equation]
4-Hydroxybenzoate + Acetate + NADH + H+ <=> 4-Coumarate + 2 H2O + NAD+

[Compounds]
- H2O (C00001, H2O)
- NAD+ (C00003, C21H28N7O14P2)
- NADH (C00004, C21H29N7O14P2)
- Acetate (C00033, C2H4O2)
- H+ (C00080, H)
- 4-Hydroxybenzoate (C00156, C7H6O3)
- 4-Coumarate (C00811, C9H8O3)

[Substrate-product pairs]
- NAD+ / NADH (RC00001)
- Acetate / 4-Coumarate (RC00493)
- 4-Hydroxybenzoate / 4-Coumarate (RC00494)

[Comment]
- beta-oxidation, three-step reaction (addition of water, oxidation,
- cleavage)
